L-isoleucine biosynthesis in Bacillus cytotoxicus (strain DSM 22905 / CIP 110041 / 391-98 / NVH 391-98)

Class: Amino-acid biosynthesis

Sub-pathway: L-isoleucine from 2-oxobutanoate
Step 2 of 4: Ketol-acid reductoisomerase (NADP(+)), gene ilvC (Bcer98_1122), UniProt A7GMU0, EC 1.1.1.86
  (2R)-2,3-dihydroxy-3-methylbutanoate + NADP(+) = (2S)-2-acetolactate + NADPH + H(+) [RHEA:22068]
  (2R,3R)-2,3-dihydroxy-3-methylpentanoate + NADP(+) = (S)-2-ethyl-2-hydroxy-3-oxobutanoate + NADPH + H(+) [RHEA:13493]
  Cofactors: Mg(2+)
  Evidence for the pathway: by sequence model
Step 3 of 4: Dihydroxy-acid dehydratase, gene ilvD (Bcer98_1446), UniProt A7GNQ7, EC 4.2.1.9
  (2R)-2,3-dihydroxy-3-methylbutanoate => 3-methyl-2-oxobutanoate + H2O [RHEA:24809]
  (2R,3R)-2,3-dihydroxy-3-methylpentanoate => (S)-3-methyl-2-oxopentanoate + H2O [RHEA:27694]
  Cofactors: [2Fe-2S] cluster, Mg(2+)
  Function: Functions in the biosynthesis of branched-chain amino acids. Catalyzes the dehydration of (2R,3R)-2,3-dihydroxy-3-methylpentanoate (2,3-dihydroxy-3-methylvalerate) into 2-oxo-3-methylpentanoate (2-oxo-3-methylvalerate) and of (2R)-2,3-dihydroxy-3-methylbutanoate (2,3-dihydroxyisovalerate) into 2-oxo-3-methylbutanoate (2-oxoisovalerate), the penultimate precursor to L-isoleucine and L-valine, respectively.
  Evidence for the pathway: by sequence model
